Ortholog: macrolide phosphotransferase
KEGG ortholog K06979
Symbol: mph

Functional classification:
KEGG Orthology (KO) > Brite Hierarchies > Protein families: signaling and cellular processes > Antimicrobial resistance genes
Antimicrobial resistance genes > Gene variants > Macrolide resistance genes > Others
Antimicrobial resistance: KEGG signatures [br01600.html] > Signature KOs for antimicrobial resistance

Genes in model organisms:
Bacillus subtilis subsp. subtilis 168: ycbJ

Cross-references:
COG: COG3173

References:
Achard A et al. New lnu(C) gene conferring resistance to lincomycin by nucleotidylation in Streptococcus agalactiae UCN36. Antimicrob Agents Chemother 49:2716-9 (2005) PMID:15980341
Roberts MC. Update on macrolide-lincosamide-streptogramin, ketolide, and oxazolidinone resistance genes. FEMS Microbiol Lett 282:147-59 (2008) PMID:18399991
Noguchi N et al. Regulation of transcription of the mph(A) gene for macrolide 2'-phosphotransferase I in Escherichia coli: characterization of the regulatory gene mphR(A). J Bacteriol 182:5052-8 (2000) PMID:10960087
